A human gene variant entry

[Variations]
mutations; OmimVar: 603089

[Networks]
Epigenetic regulation by Polycomb complexes (nt06523)

[Diseases]
Kury-Isidor syndrome (H02623)
Tumor predisposition syndrome (H02624)

The variant described above: BAP1 mutation
KEGG variant 8314v1, Homo sapiens
Type: Loss of function
Gene: BAP1  ubiquitin carboxyl-terminal hydrolase BAP1 isoform 1

[References]
Kury S et al. Rare germline heterozygous missense variants in BRCA1-associated protein 1, BAP1, cause a syndromic neurodevelopmental disorder. Am J Hum Genet 109:361-372 (2022) doi:10.1016/j.ajhg.2021.12.011
Abdel-Rahman MH et al. Germline BAP1 mutation predisposes to uveal melanoma, lung adenocarcinoma, meningioma, and other cancers. J Med Genet 48:856-9 (2011) doi:10.1136/jmedgenet-2011-100156
